Cyclooxygenase pathway
COX-2 in cancer: Gordian knot or Achilles heel?. Ioannis Stasinopoulos, et al. Front Pharmacol. 2013;4:34. PMC3619664, F1

The cyclooxygenase pathway. In response to pro-inflammatory stimuli COX-2 is expressed in the cytoplasm of many cell types where it catalyzes the conversion of arachidonic acid to prostaglandins and thromboxanes. PL, phospholipase; NSAID, non-steroidal anti-inflammatory drugs; coxibs, COX-2-selective inhibitors; COX, cyclooxygenase; PG, prostaglandin; TX, thromboxane; PTGIS, prostacyclin synthase; PGES, prostaglandin synthase.
